Pathway figure: Phrenic long term facilitaion following acute intermittent hypoxia: schematic reperesentation of its cellular mechanisms and changes in relevant proteins following repetitive exposure to acute intermittent hypoxia
Paper: Intermittent hypoxia induces functional recovery following cervical spinal injury. Stéphane Vinit, et al. Respir Physiol Neurobiol. ;169(2):210-217. PMC2783733, Figure 2
Candidate Homo sapiens genes, from OCR of the figure and alias matching: BDNF, PRKCQ, PRKCI, PRKCD, PRKCE, PRKD3, PRKCH, NTRK2, PRKCA, PRKCZ, PRKCB, PRKCG

Caption: Phrenic long term facilitaion following acute intermittent hypoxia: schematic reperesentation of its cellular mechanisms and changes in relevant proteins following repetitive exposure to acute intermittent hypoxia. A. Acute intermittent hypoxia increases phrenic motor output, an effect referred to as pLTF (). AIH induces serotonin release in the vicinity of phrenic motor neurons, thereby activating 5HT-2 receptors and, via the PKC pathway, induces increased BDNF expression. BDNF subsequently activates its high affinity receptor, TrkB, possibly increasing the phosphorylation state and traffiking of glutamate receptors, thereby accounting for pLTF. This pathway is modulated by inhibitory constraints, including protein pohosphatases, which are in turn regulated (inhibited) by reactive oxygen species (ROS). B. Dailly acute intermittent hypoxia or thrice weekly AIH for 10 weeks enhances pLTF. In association, these treatments increase serotoninergic terminal density near phrenic motor neurons and, presumably, serotonin release in response to subsequent AIH. Subsequent aspects of this pathway are enhanced by repetitive acute intermittent hypoxia, including increased 5HT-2 receptor expression, increased BDNF synthesis and increased expression of TrkB. Figure adapted from .
